MED1-PPARG-RXRA complex
Homo sapiens, CORUM

The PPARG agonist rosiglitazone enhances formation of the MED1-PPARG-RXRA complex.

Synonyms: DRIP205-PPARG-RXRA complex
Functions: nucleus; cellular response to hormone stimulus; positive regulation of DNA-templated transcription; cellular response to retinoic acid
Drugs: Using electrophoretic mobility shift experiments, it was shown that rosiglitazone (BRL) enhances the formation of the MED1-PPARG-RXRA complex (PMID: 11027271). Using luciferase reporter gene experiments in NIH3T3 cells, it was shown that (the non-FDA approved drug) GW1929 increases the transactivation activity of the MED1-PPARG-RXRA complex.
Cell line: in vitro
Purification: electrophoretic mobility shift assay
Reference: PMID 11027271

Subunits (3):
- MED1 (mediator complex subunit 1): Mediator of RNA polymerase II transcription subunit 1
- PPARG (peroxisome proliferator activated receptor gamma): Peroxisome proliferator-activated receptor gamma
- RXRA (retinoid X receptor alpha): Retinoic acid receptor RXR-alpha
